LINC02914 (Homo sapiens): relations recorded in Comparative Toxicogenomics Database

LINC02914 is affected by Arsenic [PMID 25304211]; benzo[a]pyrene [PMID 27901495].